DIAPH3-AS1 (Homo sapiens): relations recorded in Comparative Toxicogenomics Database

DIAPH3-AS1 is affected by leflunomide [PMID 28988120].